Pathway: CMP-3-deoxy-D-manno-octulosonate biosynthesis
Organism: Salmonella arizonae (strain ATCC BAA-731 / CDC346-86 / RSK2980)

Class: Nucleotide-sugar biosynthesis

Sub-pathway: CMP-3-deoxy-D-manno-octulosonate from 3-deoxy-D-manno-octulosonate and CTP
Step 1 of 1: 3-deoxy-manno-octulosonate cytidylyltransferase, gene kdsB (SARI_01974), UniProt A9MHW5, EC 2.7.7.38
  3-deoxy-alpha-D-manno-oct-2-ulosonate + CTP = CMP-3-deoxy-beta-D-manno-octulosonate + diphosphate [RHEA:23448]
  Location: Cytoplasm
  Evidence for the pathway: by sequence model
